MNXR195099: picornain 3C

Reaction: SND(Edans)G + Dabcyl-GLRTQ = Dabcyl-GLRTQSND(Edans)G + H2O
Not balanced or not checked.
Compounds:
- SND(Edans)G (MNXM1137420; sabiorkM:32016)
- Dabcyl-GLRTQ (MNXM1137421; sabiorkM:32017)
- Dabcyl-GLRTQSND(Edans)G (MNXM1137422; sabiorkM:32018)
- H2O (WATER; mnx:WATER), H2O, charge 0, SMILES [H]O[H]
EC numbers: 3.4.22.28 (picornain 3C)

The same reaction in each source database:
- SABIO-RK 15705: H2O + Dabcyl-GLRTQSND(Edans)G = SND(Edans)G + Dabcyl-GLRTQ
